Candidate Homo sapiens genes, from OCR of the figure and alias matching: EGFR, BRAF, MTOR

Caption: Epidermal growth factor receptor pathway.
Paper: The epidermal growth factor receptor (EGRF) in lung cancer. Enric Carcereny, et al. Transl Respir Med. 2015;3:1. PMC4366432, F1
Pathway figure: Epidermal growth factor receptor pathway
